MNXR94894: Bicarbonate transport (Na/HCO3 1:3 cotransport)

Reaction: 3 hydrogencarbonate (MNXM1094693) [side 1] + Na(+) (MNXM27) [side 1] = 3 hydrogencarbonate (MNXM1094693) [side 2] + Na(+) (MNXM27) [side 2]
Mass and charge balanced. Transport between compartments.
Compounds:
- hydrogencarbonate (MNXM1094693; chebi:17544), CHO3, charge -1, SMILES [H]OC(=O)[O-]
- Na(+) (MNXM27; chebi:29101), Na, charge 1, SMILES [Na+]

The same reaction in each source database:
- BiGG 3HCO3_NAt (Bicarbonate transport (Na/HCO3 1:3 cotransport)): 3 Bicarbonate [cytosol] + Sodium [cytosol] = Sodium [extracellular] + 3 Bicarbonate [extracellular]
- Rhea 72219: 3 hydrogencarbonate(out) + Na(+)(out) = 3 hydrogencarbonate(in) + Na(+)(in)
- VMH 3HCO3_NAt: 3 Bicarbonate [extracellular] + Sodium [extracellular] => 3 Bicarbonate [cytosol] + Sodium [cytosol]
